Type: peptide

Targets:
- GIP receptor [GIPR] (antagonist; pIC50 6.1-7.0; human; PMID 16608883)
- GIP receptor [GIPR] (antagonist, binding; pIC50 7.7; human; PMID 16608883)

Ligand: human GIP(3-42)NH2